Candidate Homo sapiens genes, from OCR of the figure and alias matching: CYP7A1, CYP7B1, CYP39A1

Caption: (a) The classical pathway for bile acid synthesis begins with CYP7A1, which converts cholesterol into 7α-hydroxycholesterol. This pathway mainly produces cholic acid in humans. (b) Alternate pathways for bile acid synthesis. Cholesterol is first converted into oxysterols by one of three different enzymes: sterol 27-hydroxylase (CYP27), expressed in multiple tissues including liver; cholesterol 25-hydroxylase, present at low levels in multiple tissues including heart, lung, and kidney; and cholesterol 24-hydroxylase (CYP46), expressed predominantly in the brain. Oxysterols are transported through the bloodstream to the liver, where they are 7α-hydroxylated by oxysterol 7α-hydroxylase (CYP7B1) in the case of 25- and 27-hydroxycholesterol and by CYP39A1 in the case of 24-hydroxycholesterol. Alternate pathways preferentially produce chenodeoxycholic acid in humans.
Paper: Human CYP7A1 deficiency: progress and enigmas. Anne Beigneux, et al. J Clin Invest. 2002 Jul 1;110(1):29-31. PMC151039, F1
Pathway figure: The classical pathway for bile acid synthesis begins with CYP7A1, which converts cholesterol into 7Alpha-hydroxycholesterol
